Transport systems of one family in the Transporter Classification Database (Porters (uniporters, symporters, antiporters)).

Glycine betaine:Na+ symporter (also transports dimethylsulfonioacetate and dimethylsulfoniopropionate)
  Example: OpuD of Bacillus subtilis [Bacteria]
  Substrates: sodium(1+), glycine betaine, S,S-dimethyl-beta-propiothetin, (carboxymethyl)(dimethyl)sulfonium
  Protein: opuD (P54417) - Glycine betaine transporter OpuD - Bacillus subtilis (strain 168) - 12 TMS - Cell membrane / Multi-pass membrane protein
  PMIDs: 8752321, 9387221, 9384377

Ectosine/glycine betaine/proline:Na+ symporter
  Example: EctP of Corynebacterium glutamicum [Bacteria]
  Substrates: sodium(1+), glycine betaine, proline
  Protein: ectP (Q79VE0) - Ectoine/glycine betaine/proline transporter EctP - Corynebacterium glutamicum (strain ATCC 13032 / DSM 20300 / JCM 1318 / BCRC 11384 / CCUG 27702 / LMG 3730 / NBRC 12168 / NCIMB 10025 / NRRL B-2784 / 534) - 12 TMS - Cell membrane / Multi-pass membrane protein
  PMIDs: 9811661, 12948626

Low affinity (0.9 mM), high efficiency, choline/glycine betaine:H+ symporter, BetT (Chen and Beattie, 2007)
  Example: BetT of Pseudomonas syringae (Q4ZLW8) [Bacteria]
  Substrates: hydron, choline, glycine betaine
  Protein: Q4ZLW8 - BetT - Pseudomonas syringae pv. syringae (strain B728a) - 12 TMS - Membrane / Multi-pass membrane protein
  PMIDs: 16043691

The high-affinity, proton- or sodium-driven, secondary symporter, BetT. The cytoplasmic C-terminal domain of plays a role in the regulation of BetT activity; C-terminal truncations cause BetT to be permanently locked in a low-transport-activity mode. (Tøndervik and Strøm 2007).
  Example: BetT of E. coli (P0ABC9) [Bacteria]
  Substrates: sodium(1+), choline
  Protein: betT (P0ABC9) - High-affinity choline transport protein - Escherichia coli (strain K12) - 12 TMS - Cell inner membrane / Multi-pass membrane protein
  PMIDs: 1956285, 9278503, 16738553, 15919996

Glycine-betaine/proline-betaine:Na+ symporter, BetS; BetT, OpuD (Kappes et al. 1996; Boscari et al. 2002; Ziegler et al. 2010).
  Example: BetS of Sinorhizobium meliloti (Q92WM0) [Bacteria]
  Substrates: sodium(1+), L-proline betaine, glycine betaine
  Protein: Q92WM0 - BetT -   - 12 TMS - Cell inner membrane / Multi-pass membrane protein
  PMIDs: 11481431, 11976294

The glycine betaine, dimethylsulfoniopropionate:Na+ symporter (Ziegler et al., 2010).
  Example: Dddt of Psyohrobacter sp. J466 (D0U567) [Bacteria]
  Substrates: sodium(1+), glycine betaine, S,S-dimethyl-beta-propiothetin
  Protein: D0U567 - DddT - Psychrobacter sp. J466 - 12 TMS
  PMIDs: 19710707

The ectoine/glycine:Na+ symporter, LcoP (Ziegler et al., 2010).
  Example: LcoP of Corynebacterium glutamicum (Q8NN75) [Bacteria]
  Substrates: sodium(1+), glycine, ectoine
  Protein: lcoP (Q8NN75) - Betaine/ectoine transporter LcoP - Corynebacterium glutamicum (strain ATCC 13032 / DSM 20300 / JCM 1318 / BCRC 11384 / CCUG 27702 / LMG 3730 / NBRC 12168 / NCIMB 10025 / NRRL B-2784 / 534) - 12 TMS
  PMIDs: 12948626

The ectoine/hydroxyectoine:Na+ symporter, EctT (Ziegler et al., 2010).
  Example: EctT of Virgibacillus pantothenticus (Q93AK1) [Bacteria]
  Substrates: sodium(1+), 5-hydroxyectoine, ectoine
  Protein: ectT (Q93AK1) - Ectoine/hydroxyectoine transporter - Virgibacillus pantothenticus - 12 TMS

High affinity glycine betaine uptake system
  Example: Glycine betaine transporter of Acinetobacter baylyi (Q6F754) [Bacteria]
  Substrates: glycine betaine
  Protein: ACIAD3460 (Q6F754) - Glycine betaine transporter - Acinetobacter baylyi (strain ATCC 33305 / BD413 / ADP1) - 11 TMS
  PMIDs: 15514110

Glycine betaine transporter, BetP. BetP is a transporter with three different functions: betaine transport, osmosensing, and osmoregulation (Krämer and Morbach 2004). The x-ray structure is known (3PO3; 2WIT; Ressl et al., 2009). Regulatory crosstalk in the trimeric BetP has been reported (Gärtner et al., 2011). An extracellular K+ -dependent interaction site modulates betaine-binding (Ge et al., 2011). The porter is trimeric and exhibits structural asymmetry (Tsai et al., 2011). The C-terminal domain is involved in osmosensing and is trimeric like wild-type BetP. The two Na+ binding sites are between TMSs 1 and 8 in the first and second 5 TMS repeats, and between the equivalent TMSs 6 and 3 in the second and first repeats, respectively (Khafizov et al. 2012). interdependent binding of betaine and two sodium ions is observed during the coupling process. All three sites undergo progressive reshaping and dehydration during the alternating-access cycle, with the most optimal coordination of all substrates found in the closed state (Perez et al. 2014). BetP is active and regulated only when negatively charged lipids such as phosphatidyl glycerol are present, and the mechanism has been discussed (Güler et al. 2016). The K+-sensing C-terminal domain results in K+-dependent cooperative betaine-binding (Ge et al. 2011). BetP is a homotrimer lacking exact 3-fold symmetry. The observed differences may be due to crystal packing, or they may reflect different functional states of the transporter, related to osmosensing and osmoregulation (Ziegler et al. 2004). Intracellular K+ alters the conformation of the disordered C- and N-terminal domains to allosterically reconfigure TMSs 3, 8 and 10 to enhance betaine interactions. A map of the betaine binding site, at near single amino acid resolution, revealed a critical extrahelical H-bond mediated by TMS3 with betaine (Tantirimudalige et al. 2022). Both the N- and C-terminal (45 aas) segments participate in autoregulation, transducing changes in K+ concentrations as well as lipid bilayer properties to the integral membrane part of the protein. The C-terminal segment has short helical elements and an orientation that confines interactions (Leone et al. 2022).
  Example: BetP of Corynebacterium glutamicum (P54582) [Bacteria]
  Substrates: potassium(1+), glycine betaine
  Protein: betP (P54582) - Glycine betaine transporter BetP - Corynebacterium glutamicum (strain ATCC 13032 / DSM 20300 / JCM 1318 / BCRC 11384 / CCUG 27702 / LMG 3730 / NBRC 12168 / NCIMB 10025 / NRRL B-2784 / 534) - 12 TMS - Cell membrane / Multi-pass membrane protein
  Structures: 2WIT, 3P03, 4AIN, 4C7R, 4DOJ, 4LLH
  PMIDs: 12948626

Glycine betaine transporter BetL (Glycine betaine-Na(+) symporter)BacteriaBetL of Listeria monocytogenes
  Substrates: sodium(1+), glycine betaine
  Protein: betL (Q9X4A5) - Glycine betaine transporter BetL - Listeria monocytogenes - 12 TMS - Cell membrane / Multi-pass membrane protein
  PMIDs: 10224004, 11016615, 14645273, 15128551

The glycine betaine transporter, BetH, of 505 aas and 12 TMSs (Lu et al. 2005).
  Example: BetH of Halobacillus trueperi
  Substrates: glycine betaine
  Protein: Q6IUV3 - BetH - Halobacillus trueperi - 12 TMS

Glycine betaine transporter, OpuD, of 520 aas and 12 TMSs. It may also transport proline, but with low affinity (Wetzel et al. 2011). It is a dominant proline uptake porter, the other being ProT (Lehman et al. 2023).
  Substrates: proline
  Protein: AIU86122.1 - glycine betaine transporter OpuD - Staphylococcus aureus - 12 TMS

Trimethylamine uptake transporter of 529 aas and 12 TMSs. Many microbes can utilize TMA as a carbon, nitrogen, and energy source (Gao et al. 2025). TmaT is an Na+/TMA symporter, which possessed high specificity and binding affinity toward TMA. Furthermore, the structures of TmaT and two TmaT-TMA complexes were solved by cryo-EM. TmaT forms a homotrimer structure in solution. Each TmaT monomer has 12 transmembrane helices, and the TMA transport channel is formed by a four-helix bundle. TMA can move between different aromatic boxes, which provides the structural basis of TmaT importing TMA. When TMA is bound in location I, residues Trp146, Trp151, Tyr154, and Trp326 form an aromatic box to accommodate TMA. Moreover, Met105 also plays an important role in the binding of TMA. When TMA is transferred to location II, it is bound in the aromatic box formed by Trp325, Trp326, and Trp329 (Gao et al. 2025). The volatile trimethylamine (TMA) plays an important role in promoting cardiovascular diseases and depolarizing olfactory sensory neurons in humans and serves as a key nutrient source for a variety of ubiquitous marine microbes.
  Substrates: trimethylamine
  Protein: AJH13638.1 - choline/glycine/proline betaine transport protein - Myroides profundi - 12 TMS

Carnitine:γ-butyrobetaine antiporter. The x-ray structure is known at 3.5 Å resolution (Schulze et al., 2010). The structure reveals a homotrimer where each protomer has 12 TMSs with 4 L-carnitine molecules outlining the pathway. There is a central binding site and another in the intracellular vestibule (Tang et al. 2010).
  Example: CaiT of E. coli (P31553) [Bacteria]
  Substrates: 4-(trimethylammonio)butanoate, carnitinium
  Protein: caiT (P31553) - L-carnitine/gamma-butyrobetaine antiporter - Escherichia coli (strain K12) - 12 TMS - Cell inner membrane / Multi-pass membrane protein
  Structures: 2WSX, 3HFX
  PMIDs: 7815937, 1630901, 9278503, 16738553, 12163501, 12664169, 15919996

The L-carnitine:γ-butyrobetaine antiporter, CaiT. The x-ray structure is known at 2.3 Å resolution (Schulze et al., 2010).
  Example: CaiT of Proteus mirabilis (B4EY22) [Bacteria]
  Substrates: 4-(trimethylammonio)butanoate, carnitinium
  Protein: caiT (B4EY22) - L-carnitine/gamma-butyrobetaine antiporter - Proteus mirabilis (strain HI4320) - 12 TMS - Cell inner membrane / Multi-pass membrane protein
  Structures: 2WSW, 4M8J
  PMIDs: 18375554, 20829798

Uncharacterized transporter, YeaV, sometimes called CaiT, of 481 or 536 aas with 10 - 12 TMSs.
  Example: YeaV of Escherichia coli [Bacteria]
  Protein: B7L6S9 - Escherichia coli

Together, these records describe The Betaine/Carnitine/Choline Transporter (BCCT) Family (TC 2.A.15).